Organism: Homo sapiens
Source: PhosphoSitePlus regulatory sites

Modified sites with a known effect (2):
- S497 phosphorylation: EKPKRRVsDSFFRPS | function: intracellular localization | note: adrenergic  control  of  lipolysis ; OPA1 is indispensable for HSL translocation to LDs and its  phosphorylation on S650 and S552 | PMID 29688805
- S522 phosphorylation: YSQLRKKs_______ | function: intracellular localization | note: adrenergic  control  of  lipolysis ; OPA1 is indispensable for HSL translocation to LDs and its  phosphorylation on S650 and S552 | PMID 29688805

Protein: PLIN1 (perilipin 1)
Protein type: Lipid-binding
UniProt: O60240
